Genetic variation in the eicosanoid pathway is associated with non-small-cell lung cancer (NSCLC) survival
Genetic variation in the eicosanoid pathway is associated with non-small-cell lung cancer (NSCLC) survival. Lindsay N. Sausville, et al. PLoS One. 2017;12(7):e0180471. PMC5509150, Fig 3

The initial reaction in the LOX pathway can be carried out by 5-LOX, 12-LOX, or 15-LOX, with each LOX synthesizing its own corresponding HpETE. Subsequent reduction of these HpETEs generates HETEs. However, 5-HpETE and 15-HpETE can undergo other reactions as well. More specially, 5-LOX further metabolizes 5-HpETE to LTA4 that serves a precursor for LXs, LTB4, or cysteinyl leukotrienes. 5-LOX can also act on 15-HpETE to synthesize LXs. LOX-derived eicosanoids are color coded to indicate their effect on tumors. Blue metabolites are anti-tumorigeneic, green metabolites are pro-tumorigenic, and gray metabolites are unknown. Abbreviations are as followed: arachidonic acid (AA), hydroperoxyeicosatetraenoic acid (HpETE), hydroxyeicosatetraenoic acid (HETE), leukotriene A4 (LTA4), leukotriene B4 (LTB4), and lipoxins (LXs).

Automatic matches of the figure's words to Homo sapiens gene names (unchecked): LTB, ALOX5, LTA
